Pathway figure: Common signaling pathways of H2S and NO: H2S and NO mediated vascular remodeling aspects through common pathway that include VEGF, HIF-1A, PI3K/AKT upregulated by H2S
Paper: A tale of two gases: NO and H2S, foes or friends for life?. Gopi K. Kolluru, et al. Redox Biol. 2013;1(1):313-318. PMC3757701, F2

Caption: Common signaling pathways of H2S and NO: H2S and NO mediated vascular remodeling aspects through common pathway that include VEGF, HIF-1α, PI3K/AKT upregulated by H2S. PI3K/AKT induces NOS/NO. H2S directly effects NO through XO mediated nitrite. Both NO and H2S are independently involved in upregulating cGMP; H2S acts through K-ATP and PDE5, NO activates enzyme sGC to increase cGMP production that has downstream signaling effects of EC migration, proliferation and angiogenesis via PKG/Ras–Raf/ERK-p38 MAPK axis.
